Use of nuclear magnetic resonance-based metabolomics in detecting drug resistance in cancer
Use of nuclear magnetic resonance-based metabolomics in detecting drug resistance in cancer. Andrea L Merz, et al. Biomark Med. ;3(3):289-306. PMC2756767, F3

Two major oncogenic pathways, the GTPase Ras/Raf/ERK/MAPK and the lipid kinase PI3K/AKT/mTOR pathways, are downstream signaling pathways for various oncogenic surface tyrosine kinases, such as IGF-1R or EGF receptor. The AKT signaling pathway has been shown to upregulate glucose metabolism (increased activity of Glut-1 and glycolytic enzymes, as well as inhibition of pyruvate dehydrogenase by overexpressing of PDK). The Ras pathway is involved in overexpression of Chok in the Kennedy pathway.Cho: Choline; Chok: Choline kinase; IGF-1R: IGR receptor 1; IRS: Insulin receptor substrate; LDH: Lactate dehydrogenase; PDK: Pyruvate dehydrogenase kinase; PFK: Phosphofructokinase.

Possible Homo sapiens genes, matched automatically to the figure's text: IGF1R, HK2, HK1, MTOR, PDK1, PC
